# CD72
Type: protein
Organism: Homo sapiens
Identifier: P21854
Protein name: B-cell differentiation antigen CD72

Curated causal relations that act on it:
1. PTPN6 (Tyrosine-protein phosphatase non-receptor type 6) down-regulates CD72 by dephosphorylation.
  Evidence (PMID 9740800; Homo sapiens, B-lymphocyte): Our work clearly identifies cd72 as both an shp-1 binding protein (figure 1,figure 2) and a direct substrate for shp-1 in vivo (figure 3). As tyrosine phosphorylation of cd72 strongly correlates with the ability of the bcr to deliver growth-inhibitory/apoptosis-inducing signals (figure 4), our results suggest that shp-1-catalyzed dephosphorylation of cd72 may antagonize these signals.